Organism: Pseudomonas syringae pv. tomato (strain ATCC BAA-871 / DC3000)

Sub-pathway: UMP from uracil
Step 1 of 1: Uracil phosphoribosyltransferase, gene upp (PSPTO_1130), UniProt Q888A0, EC 2.4.2.9
  UMP + diphosphate = 5-phospho-alpha-D-ribose 1-diphosphate + uracil [RHEA:13017]
  Cofactors: Mg(2+)
  Regulation: Allosterically activated by GTP.
  Evidence for the pathway: by sequence model

Pathway: UMP biosynthesis via salvage pathway (pyrimidine metabolism) in Pseudomonas syringae pv. tomato (strain ATCC BAA-871 / DC3000).
